MNXR113690: L-leucyl-tRNALeu:L-phenylalanyl-tRNAPhe leucyltransferase (cyclizing)

Reaction: L-Leucyl-tRNA (MNXM739504) + L-Phenylalanyl-tRNA(Phe) (MNXM741194) = a tRNAPhe (MNXM90753) + a tRNALeu (MNXM90880) + cyclo(L-phenylalanyl-L-leucyl) (MNXM97107)
Not balanced or not checked.
EC numbers: 2.3.2.20 (cyclo(L-leucyl-L-phenylalanyl) synthase)

The same reaction in each source database:
- KEGG R10334 (L-leucyl-tRNALeu:L-phenylalanyl-tRNAPhe leucyltransferase (cyclizing)): L-Leucyl-tRNA + L-Phenylalanyl-tRNA(Phe) <=> tRNA(Leu) + tRNA(Phe) + Cyclo(L-leucyl-L-phenylalanyl)
